Text mining of the figure suggests these Homo sapiens genes: APC, CD80, PC, CTLA4, CD28, ZAP70, SMAD3

Caption: (A) T cells are activated when their TcR and CD28 receive antigen-specific signals delivered by peptide/MHC complexes (pMHC) and costimulatory signals such as CD80 (B7.1), respectively. Activated T cells up-regulate PD-1 and can then be suppressed by interaction with PD-L1+ cells. Signaling through PD-1 results in T cell apoptosis, exhaustion, and/or anergy, and involves phosphorylation of SHP2 which blocks the activation of ZAP70, AKT, PI3K, and PKCΘ which mediate the down-stream events that culminate in activation through the TcR. PD-1 signaling also activates Cbl-b and Smad3 which down-regulate cell surface expression of the TcR and cell proliferation, respectively, inhibits the anti-apoptotic gene Bcl-xL, and activates the pro-apoptotic gene Bim. PD-L1 also tolerizes peripheral T cells by reverse signaling through T cell-expressed CD80. Green and red lines indicate pathways that are activated and suppressed, respectively. (B) Crystal structure of the extracellular PD-L1:PD-1 complex (human PD-L1 and murine PD-1). PD-L1 (shown in red) consists of extracellular IgV and IgC domains. PD-1 (shown in blue) consists of a single extracellular IgV-like domain. (Structure is from ()).
Paper: The Programmed Death-1 Immune Suppressive Pathway: Barrier to Anti-Tumor Immunity. Suzanne Ostrand-Rosenberg, et al. J Immunol. ;193(8):3835-3841. PMC4185425, F1
Pathway figure: Programmed Death-1 Immune Suppressive Pathway: Barrier to Anti-Tumor Immunity
